Pathway figure: Sperm navigation along helical paths in 3D chemoattractant landscapes
Paper: Sperm navigation along helical paths in 3D chemoattractant landscapes. Jan F. Jikeli, et al. Nat Commun. 2015;6:7985. PMC4557273, F5
Text mining of the figure suggests these Homo sapiens genes: GC, HLA-DRB1, AN

Caption: (a) Signalling pathway underlying chemotaxis of A. punctulata sperm. The balance of synthesis by the chemoreceptor guanylyl cyclase (GC) and hydrolysis by PDE determines intracellular cGMP concentration. cGMP levels set the membrane potential of the cell via a cyclic nucleotide-gated K+-selective channel (CNGK). When sperm hyperpolarize, intracellular alkalization via a Na+/H+ exchanger (sNHE) and depolarization via hyperpolarization-activated and cyclic nucleotide-gated (HCN) channels prime the sperm-specific Ca2+ channel (CatSper) to open. When cGMP synthesis ceases, the cell quickly depolarizes, more CatSper channels open and a strong steering ‘off response' takes place. (b) Relative changes in [Ca2+]i (ΔF/F0; top) and relative changes in membrane potential Vm detected with a ratiometric dye (ΔR; bottom) of sperm suspensions on release cGMP by light pulses of 180, 500 or 1,000 ms duration. Release of cGMP results in a rapid hyperpolarization and depolarization of sperm followed by a rise in [Ca2+]i (‘on response'). When photolysis ceases, a second Ca2+ signal takes place (‘off response').
